MET30 (SGD:S000001308)
GO-CAM causal activity model. Organism: Saccharomyces cerevisiae S288C.

Annotated activities:
- MET30 has molecular sensor activity; input sulfur(1+); part of protein ubiquitination (primary input MET4) [mutant phenotype: PMID 39378345]
- MET30 acts in SCF-dependent proteasomal ubiquitin-dependent protein catabolic process [genetic interaction: PMID 9716410]
- MET30 acts in protein polyubiquitination [mutant phenotype: PMID 9716410]
- MET30 acts in response to cadmium ion [direct assay: PMID 15689486]
- MET30 acts in response to arsenic-containing substance [direct assay: PMID 15689486]
- MET30 acts in regulation of transcription by RNA polymerase II (part of G1/S transition of mitotic cell cycle) [mutant phenotype: PMID 15870262]
- MET30 acts in G1/S transition of mitotic cell cycle [mutant phenotype: PMID 15870262]
- MET30 has ubiquitin binding [direct assay: PMID 21070969]
Other statements:
- MET30 (located in nucleus) [direct assay: PMID 10637232]
- MET30 (part of SCF ubiquitin ligase complex) [direct assay: PMID 9716410]
- MET30 (part of nuclear SCF ubiquitin ligase complex) [direct assay: PMID 10637232]